Organism: Homo sapiens
Source: UniProt tissue, tissue

Members (7):
- CEP164, DDX42, DYNC2I2, KAZN, NAA11, Q9N2K0, TRAPPC2L

Category: Several cell lines